# 4',6-Dihydroxy-5,7-dimethoxyflavanone
KEGG compound C14969
Also called: 2,3-Dihydro-6-hydroxy-2-(4-hydroxyphenyl)-5,7-dimethoxy-4H-1-benzopyran-4-one

Properties
Formula: C17H16O6
Exact mass: 316.0947
Mol weight: 316.30

Classification
Lipids > PK  Polyketides > PK12 Flavonoids > PK1214 Flavanones

Cross-references
PubChem: 17395967
ChEBI: 79493
NIKKAJI: J2.791.382B
